# Ganglioside GM1(NeuGc)(d20:1(4E))

SwissLipids class SLM:000758485.
Synonyms: beta-D-galactosyl-(1->3)-N-acetyl-beta-D-galactosaminyl-(1->4)-[alpha-N-glycoloylneuraminosyl-(2->3)]-beta-D-galactosyl-(1->4)-beta-D-glucosyl-(1<->1')-ceramide(d20:1(4E))(1-)
Parent class: beta-D-galactosyl-(1->3)-N-acetyl-beta-D-galactosaminyl-(1->4)-[alpha-N-glycoloylneuraminosyl-(2->3)]-beta-D-galactosyl-(1->4)-beta-D-glucosyl-(11')-ceramide(1-)
Formula: C58H99N3O32R
SMILES: C([C@@H]([C@@H](/C=C/CCCCCCCCCCCCCCC)O)NC(*)=O)O[C@H]1[C@@H]([C@H]([C@@H]([C@H](O1)CO)O[C@H]2[C@@H]([C@H]([C@H]([C@H](O2)CO)O[C@H]3[C@@H]([C@H]([C@H]([C@H](O3)CO)O)O[C@H]4[C@@H]([C@H]([C@H]([C@H](O4)CO)O)O)O)NC(C)=O)O[C@@]5(C[C@@H]([C@H]([C@@](O5)([C@@H]([C@@H](CO)O)O)[H])NC(CO)=O)O)C([O-])=O)O)O)O
ChEBI: CHEBI:142102
Lipid structures in the class: 85